LSAMP (limbic system-associated membrane protein)
Signalling relations curated in SPIKE. Organism: Homo sapiens.

Interacts with: PRNP (IP) [PMID 16713569]